UFC1 (ubiquitin-fold modifier conjugating enzyme 1)
Signalling relations curated in SPIKE. Organism: Homo sapiens.

- Interacts with: VHL (Y2H) [PMID 17145710]; CDK5RAP3 (Y2H) [PMID 17145710, 17353931]; KLHL8 (IP) [PMID 16713569]